Target: SOX13
Organism: Homo sapiens
Identifier: Q9UN79
Protein name: Transcription factor SOX-13

Regulation collected from pathway and interaction resources:
- Binding partners, no direction known: CTBP2 [HINT, HuRI, InnateDB, IntAct, Lit-BM-17; PMID 33961781, 21988832]; SMAD7 [HPRD, SPIKE; PMID 15231748]

Intercellular roles and location: intracellular